MNXR199363: reaction in the MetaNetX namespace

Reaction: L-alanine + 6-diazo-5-oxo-L-norleucyl-6-diazo-5-oxo-L-norleucine + ATP = diphosphate + alazopeptin + H(+) + AMP
Mass and charge balanced.
Compounds:
- L-alanine (MNXM1105732; chebi:57972), C3H7NO2, charge 0, SMILES C[C@H]([NH3+])C(=O)[O-]
- 6-diazo-5-oxo-L-norleucyl-6-diazo-5-oxo-L-norleucine (MNXM1559520; metacycM:CPD-24749), C12H16N6O5, charge 0, SMILES [N-]=[N+]=CC(=O)CC[C@H](NC(=O)[C@@H]([NH3+])CCC(=O)C=[N+]=[N-])C(=O)[O-]
- ATP (MNXM3; chebi:30616), C10H12N5O13P3, charge -4, SMILES NC1=NC=NC2=C1N=CN2[C@@H]1O[C@H](COP(=O)([O-])OP(=O)([O-])OP(=O)([O-])[O-])[C@@H](O)[C@H]1O
- diphosphate (MNXM11; chebi:33019), HO7P2, charge -3, SMILES [H]OP(=O)([O-])OP(=O)([O-])[O-]
- alazopeptin (MNXM1559519; metacycM:CPD-24748), C15H21N7O6, charge 0, SMILES C[C@H]([NH3+])C(=O)N[C@@H](CCC(=O)C=[N+]=[N-])C(=O)N[C@@H](CCC(=O)C=[N+]=[N-])C(=O)[O-]
- H(+) (MNXM1; mnx:PROTON), H, charge 1, SMILES [H+]
- AMP (MNXM728294; chebi:456215), C10H12N5O7P, charge -2, SMILES NC1=NC=NC2=C1N=CN2[C@@H]1O[C@H](COP(=O)([O-])[O-])[C@@H](O)[C@H]1O
EC numbers: 6.2.1

The same reaction in each source database:
- MetaCyc RXN-22519: ATP + L-alanine + 6-diazo-5-oxo-L-norleucyl-6-diazo-5-oxo-L-norleucine => alazopeptin + AMP + diphosphate + H+
